MNXR100265: Glycogen phosphorylase (glygn2 -> dxtrn)

Reaction: Phosphorylase-limit dextrin (glycogenin-1,6{4[1,4-Glc], 4[1,4-Glc]}) (MNXM12672) + 3 D-glucopyranose 1-phosphate (MNXM1364212) = Glycogen, structure 2 (glycogenin-1,6-{7[1,4-Glc], 4[1,4-Glc]}) (MNXM8681) + 3 phosphate (MNXM9)
Not balanced or not checked.

The same reaction in each source database:
- BiGG GLPASE1 (Glycogen phosphorylase (glygn2 -> dxtrn)): 3 D-Glucose 1-phosphate + Phosphorylase-limit dextrin (glycogenin-1,6{4[1,4-Glc], 4[1,4-Glc]}) = 3 Phosphate + Glycogen, structure 2 (glycogenin-1,6-{7[1,4-Glc], 4[1,4-Glc]})
